Regulon: RutR regulon
Species: Pseudomonas putida KT2440
Database: RegPrecise 3
Biological process: Pyrimidine utilization
Effector: Uracil
Regulator family: TetR
Regulator locus tag: PP0594
Regulog: RutR - Pseudomonadaceae
Regulator type: Transcription factor
Regulation mode: repressor
Size: 7 genes in 2 operons
Method: comparative genomics reconstruction; positions are relative to the first gene's start codon

Regulated operons:
- COG0726-pucL-allA-COG3748-pbuT2-tsx2. Site: AGCTGACCAAACAGGCAGGT at -189 (score 6). Genes: COG0726 (PP4286): putative polysaccharide deacetylase family protein; pucL (PP4287): Uricase (EC 1.7.3.3); allA (PP4288): Ureidoglycolate hydrolase (EC 3.5.3.19); COG3748 (PP4289): hypothetical protein, COG3748; pbuT2 (PP4290): Xanthine/uracil permease; tsx2 (PP4291): Nucleoside-binding outer membrane protein.
- tsx. Site: TACTGACCGCTCAGTCAATG at -231 (score 5.2). Genes: tsx (PP4293): Nucleoside-binding outer membrane protein.
